T-box(Ile) regulon
Mycobacterium vanbaalenii PYR-1, RegPrecise 3

Biological process: Amino acid metabolism
Effector: Ile-tRNA
Regulator family: RF00230
Regulog: T-box(Ile) - Mycobacteriaceae
Regulator type: RNA regulatory element
Size: 1 genes in 1 operons
Method: comparative genomics reconstruction; positions are relative to the first gene's start codon

Regulated operons:
Operon ileS
  Element: GATCGGCGTCGATCC... at -228 (score 18.8)
  ileS (Mvan_2769): Isoleucyl-tRNA synthetase (EC 6.1.1.5)
